phloridzin biosynthesis (MetaCyc pathway; reactions matched in BKMS-react)

1. dihydro-4-coumaroyl-CoA + NADP+ = trans-4-coumaroyl-CoA + NADPH + H+
   enzyme: hydroxycinnamoyl-CoA reductase (EC 1.3.1.117)
   note: natural substrates
   ids: MetaCyc RXN-11467; BRENDA BR52388
2. Dihydro-4-coumaroyl-CoA + 3 Malonyl-CoA <=> Phloretin + 4 CoA + 3 CO2
   enzyme: chalcone synthase (EC 2.3.1.74) [Arabidopsis thaliana CHS; Bacillus subtilis subsp. subtilis str. 168 bcsA]
   note: natural substrates
   ids: MetaCyc RXN-11468
3. UDP-alpha-D-glucose + phloretin = UDP + phlorizin
   enzyme: phlorizin synthase (EC 2.4.1.357)
   note: natural substrates
   ids: MetaCyc RXN-11465; BRENDA BR52415
Gene names in square brackets are Swiss-Prot proteins with that EC number.